Ortholog: outer membrane usher protein
KEGG ortholog K07354
Symbol: sfmD

## Functional classification
  KEGG Orthology (KO) > Brite Hierarchies > Protein families: signaling and cellular processes > Bacterial motility proteins
  Bacterial motility proteins > Pilus system > Fimbrial proteins

## Genes in model organisms
  Escherichia coli K-12 MG1655: sfmD

## Cross-references
  COG: COG3188

## References
  Korea CG et al. Escherichia coli K-12 possesses multiple cryptic but functional chaperone-usher fimbriae with distinct surface specificities. Environ Microbiol 12:1957-77 (2010) PMID:20345943
